cyanoginosin LR
Caenorhabditis elegans, Comparative Toxicogenomics Database, MeSH C057862

Cyanoginosin LR results in increased expression of mRNA:
- btbz-2, C08A9.3, C08E8.4, C10A4.6, C16E9.17, C32E8.1, C44H9.5, C54E4.1, ced-3, ceh-75, clec-195, clec-226, cnt-2, col-114, col-37, ctbp-1, dct-12, dmsr-5, dpy-6, dyf-1, F09C6.3, F10A3.12, F11D5.1, F16G10.5, F19G12.2, F21D9.3, F22B3.7, F22B8.3, F26A1.7, F43D2.3, F46F5.5, F49H6.8, F52C9.5, F54F11.1, fbxa-165, fbxa-36, fbxb-111, fbxb-59, gakh-1, gcy-37, gcy-4, gur-3, H06O01.4, ham-2, hen-1, K02E2.1, K02F6.5, gtnt-34, K12H6.5, klf-2, kvs-4, lact-7, lad-2, lhfp-4, lido-14, lipl-2, M01E5.1, M151.9, M163.6, mctp-1, mir-252, mir-47, mir-48, mir-74, mir-78, moe-3, nhr-165, nhr-239, nhr-43, npr-13, npr-3, pitr-6, rsef-1, scl-10, spsb-1, sra-16, srab-18, srg-22, srh-63, srh-75, srh-99, srj-16, srlf-17, srlf-24, srsx-27, srt-28, srt-48, srt-72, sru-23, srw-54, str-168, str-79, sue-1, sym-1, T02H6.9, T03E6.11, T07D10.1, T22B2.2, T23D5.3, tbc-13, thn-1, unc-30, unc-73, unc-82, W03D8.11, W03H9.2, W06F12.3, Y102E9.3, Y110A2AL.6, Y32B12A.5, Y43F8B.3, Y49E10.25, Y50E8A.11, Y51H7C.8, Y57E12AL.2, ZC190.2, ZC84.5, zeel-1, ZK1240.5 (PMID 25257166)

Cyanoginosin LR results in decreased expression of mRNA:
- C01G12.7, C09H10.9, C15H9.3, C17D12.3, C27C7.5, C29H12.6, C46H11.10, cdh-8, clec-18, E02H9.12, F16H6.9, F20D6.2, F35C5.3, F43G9.8, F45D3.2, F55E10.1, F55E10.4, F56F4.4, F59B10.5, fhod-1, lin-38, lst-4, mir-52, mir-57, mir-84, MIR-LET7, nhr-250, nhr-258, nlp-22, nmtn-1, npr-38, ppk-2, pqn-73, R52.4, ram-5, semi-1, ser-2, slc-17.9, spin-4, spl-3, srbc-9, srd-1, sre-44, sre-47, srh-109, srh-21, srh-214, srh-88, srw-129, srw-37, srw-53, str-182, T04B8.1, T05H4.8, gtnt-41, thum-1, twk-7, ugt-54, W01B6.8, Y38H6C.8, Y41D4B.6, Y47H9C.9, Y48A6B.8, Y53C10A.15, Y55F3C.10, Y57E12B.4, Y57G7A.3, Y73C8C.4, Y73E7A.5, ZC132.2, ZC155.2, ZK930.6 (PMID 25257166)
- daf-16, gst-2, spe-10 (PMID 31916382)

Effects on cell and tissue processes:
- cyanoginosin LR affects multicellular organism reproduction (PMID 31916382)
- cyanoginosin LR affects pharyngeal pumping, in Pharynx (PMID 31916382)
